Mro (MGI:MGI:2152817)
GO-CAM causal activity model. Organism: Mus musculus.

Annotated activities:
- Mro has no recorded biological process [no data found: GO_REF:0000015]
- Mro has no recorded molecular function [no data found: GO_REF:0000015]
Other statements:
- Mro (located in nucleolus) [direct assay: PMID 12889070]
- Mro (located in nucleus) [direct assay: PMID 12889070]